Reaction: LysW-gamma-L-alpha-aminoadipate 6-semialdehyde:NADP+ 6-oxidoreductase (phosphorylating)
KEGG reaction R09777

Equation
LysW-gamma-L-alpha-aminoadipyl 6-phosphate + NADPH + H+ <=> LysW-gamma-L-alpha-aminoadipate 6-semialdehyde + NADP+ + Orthophosphate

Compounds
* NADPH (C00005, C21H30N7O17P3)
* NADP+ (C00006, C21H29N7O17P3)
* Orthophosphate (C00009, H3PO4)
* H+ (C00080, H)
* LysW-gamma-L-alpha-aminoadipyl 6-phosphate (C19887, C11H18N2O10PR)
* LysW-gamma-L-alpha-aminoadipate 6-semialdehyde (C19888, C11H17N2O6R)

Substrate-product pairs
* NADPH / NADP+ (RC00001)
* LysW-gamma-L-alpha-aminoadipyl 6-phosphate / LysW-gamma-L-alpha-aminoadipate 6-semialdehyde (RC00684)

Pathways
* Lysine biosynthesis (map00300)
* Metabolic pathways (map01100)
* 2-Oxocarboxylic acid metabolism (map01210)
* Biosynthesis of amino acids (map01230)

Modules
* Lysine biosynthesis, mediated by LysW, 2-aminoadipate => lysine (M00031)

Enzymes
* [amino-group carrier protein]-6-phospho-L-2-aminoadipate reductase (EC 1.2.1.103)

Orthologs
* [amino group carrier protein]-6-phospho-L-2-aminoadipate/5-phospho-L-glutamate reductase (lysY, argC, K05829)

Cross-references
* RHEA: 41951
